# 9beta-Pimara-7,15-diene
KEGG compound C18225

Properties:
- Formula: C20H32
- Exact mass: 272.2504
- Mol weight: 272.47

Reactions:
- 9alpha-Copalyl diphosphate <=> 9beta-Pimara-7,15-diene + Diphosphate (R09117, EC 4.2.3.35)
- 9beta-Pimara-7,15-diene + Oxygen + [Reduced NADPH---hemoprotein reductase] <=> 9beta-Pimara-7,15-dien-19-ol + [Oxidized NADPH---hemoprotein reductase] + H2O (R09862, EC 1.14.14.111, 1.14.13.144)
- 9beta-Pimara-7,15-diene + 3 Oxygen + 3 [Reduced NADPH---hemoprotein reductase] <=> 9beta-Pimara-7,15-dien-19-oate + 3 [Oxidized NADPH---hemoprotein reductase] + 4 H2O (R09865, EC 1.14.14.111)
- 9beta-Pimara-7,15-diene + [Reduced NADPH---hemoprotein reductase] + Oxygen <=> 9beta-Pimara-7,15-diene-3beta-ol + [Oxidized NADPH---hemoprotein reductase] + H2O (R11980, EC 1.14.14.68)

Pathways:
- Diterpenoid biosynthesis (map00904)
- Biosynthesis of secondary metabolites (map01110)

Classification:
- Lipids > PR  Prenol lipids > PR01 Isoprenoids > PR0104 C20 isoprenoids (diterpenes) > PR010408 Pimarane diterpenoids

Cross-references:
- PubChem: 103061407
- LIPIDMAPS: LMPR0104080006
- KNApSAcK: C00000867
